The Pore-forming Maculatin Peptide (Maculatin) Family (TC 1.C.76)

Transporter Classification Database family. Class 1: Channels/Pores; subclass 1.C: Pore-Forming Toxins (Proteins and Peptides). Superfamily: Cecropin Superfamily.

Maculatins exist in four isoforms (1.1, 1.2, 2.1 and 3.1). They form pores in lipid bilayers (Ambroggio et al., 2005). Each of these small peptides consists of a single α-helical TMS per polypeptide chain which oligomerize to produce pores in biological membranes. These can cause leakage and thus kill the cell.

Maculatin forms an ensemble of structurally diverse temporarily functional low-oligomeric pores, which mimic integral membrane protein channels in structure (Wang et al. 2016). These pores continuously form and dissociate in the membrane. Membrane permeabilization is dominated by hexa-, hepta- and octamers, which conduct water, ions and small dyes. Pores form by consecutive addition of individual helices to a transmembrane helix or helix bundle. The diversity of the pore architectures-formed by a single sequence-may be a key feature in preventing bacterial resistance and could explain why sequence-function relationships in AMPs remain elusive (Wang et al. 2016).

Peptides, indolicidin, aurein 1.2, magainin II, cecropin A and LL-37 all cause a general acceleration of essential lipid transport processes without altering the overall structure of the lipid membranes or creating organized pore-like structures (Nielsen et al. 2020). Rapid scrambling of the lipid composition associated with enhanced lipid transport may trigger lethal signaling processes and enhance ion transport.